# N-[4-[(4-Ethylpiperazin-1-yl)methyl]-3-(trifluoromethyl)phenyl]-3-[(E)-2-(4-methoxy-1H-pyrrolo[2,3-b]pyridin-5-yl)ethenyl]-4-methylbenzamide
Type: chemical
Organism: Homo sapiens
Identifier: CID:53302361

Targets:
- N-[4-[(4-Ethylpiperazin-1-yl)methyl]-3-(trifluoromethyl)phenyl]-3-[(E)-2-(4-methoxy-1H-pyrrolo[2,3-b]pyridin-5-yl)ethenyl]-4-methylbenzamide (chemical) down-regulates the activity of BRAF by chemical inhibition. PMID 32069833